Organism: Homo sapiens

Regulation collected from pathway and interaction resources:
1. CUL1+RBX1+SKP1 complex inhibits [this gene product] [SIGNOR; PMID 29142209]
2. FBXO4 (F-box only protein 4) inhibits [this gene product] [SIGNOR; PMID 29142209]
3. PAK1 (Serine/threonine-protein kinase PAK 1) activates [this gene product] [HPRD, PhosphoSite, REACH, RLIMS-P, SIGNOR, Sparser, iPTMnet; PMID 20417602]
4. AR (Androgen receptor) regulates transcription of [this gene product] [HTRIdb; PMID 20610535]
5. E2F4 (Transcription factor E2F4) regulates transcription of [this gene product] [HTRIdb; PMID 17531812]
6. MYC (Myc proto-oncogene protein) induces transcription of [this gene product] [DoRothEA-A, HTRI, HTRIdb, RegNetwork, TRED, DoRothEA confidence A; PMID 12747840]
7. hsa-miR-301;hsa-miR-301a targets the mRNA of [this gene product] [miRTarBase; PMID 31940341]
8. Phosphorylation at Ser420 by PAK1 [HPRD, PhosphoSite, REACH, RLIMS-P, SIGNOR, Sparser; PMID 20417602]
9. Binding partners, no direction known: CEP126 [HPRD, SPIKE; PMID 16169070, 17145710]; CRMP1 [HPRD, SPIKE; PMID 16169070]; CYFIP2 [HPRD, SPIKE; PMID 11438699]; ERG28 [HPRD, SPIKE; PMID 16169070]; FMR1 [HINT, HPRD, IntAct, Lit-BM-17; PMID 32525608, 7489725, 10527928, 8668200, 21653829, 31413325, 24778252, 26186194]; [this gene product] [HINT, HPRD, Lit-BM-17; PMID 21446998, 7489725]; FXR2 [HINT, HPRD, IntAct, Lit-BM-17; PMID 33961781, 7489725, 8668200, 21653829, 24778252]; GBP2 [HPRD, SPIKE; PMID 16169070]; HSPB1 [HINT, Lit-BM-17; PMID 25277244]; LRIF1 [HPRD, SPIKE; PMID 16169070]; LUC7L2 [HPRD, SPIKE; PMID 16169070]; PRSS23 [HPRD, SPIKE; PMID 16169070]

Intercellular roles and location: intracellular

Target: FXR1
Identifier: P51114
Protein name: RNA-binding protein FXR1